# glucoselysine-6-phosphate deglycase
KEGG ortholog K19504
Symbol: gfrE
